cacaoidin biosynthetic gene cluster from Streptomyces cacaoi CA-170360 (MIBiG BGC0002130)

Organism: Streptomyces cacaoi CA-170360 (NCBI taxon 1898)
Biosynthetic class: ribosomal, RiPP (RiPP type Lanthipeptide; precursor peptide caoA; thioether crosslink between residues 1 and 5; aminovinyl cysteine crosslink between residues 18 and 22)
Locus: MT210103.1. Evidence linking the locus to the compound: Heterologous expression
Annotation: completeness complete, quality questionable.

Compounds
- cacaoidin: C108H164N24O32S2, 2374.7000 Da; SMILES C=C1NC(=O)[C@H](N(C)C)CSC[C@H](C(=O)N[C@@H](CC)C(=O)N[C@H](C(=O)N[C@H](CC2=CC=C(O[C@H]3O[C@@H](C)[C@H](O)[C@@H](O[C@H]4O[C@@H](C)[C@@H](O)[C@H](O)[C@@H]4O)[C@H]3O)C=C2)C(=O)N[C@H](C)C(=O)N[C@@H](C)C(=O)N[C@H](C(=O)N[C@@H](C)C(=O)N[C@H](C)C(=O)CN[C@H](C)C(=O)N[C@H](C(=O)N[C@H](C)C(=O)N[C@@H](C)C(=O)N[C@H]2C(=O)N[C@H](C)C(=O)N[C@H](CO)C(=O)N[C@@H](CC3=CNC4=CC=CC=C34)C(=O)NCC(=O)N/C=C/S[C@H]2C)[C@H](C)CC)C(C)C)[C@@H](C)CC)NC(=O)C2CCCN2C(=O)[C@@H](C)NC1=O; bioactivity: Cytotoxicity; structure evidence: MS/MS [doi:10.1002/anie.202005187]; database ids npatlas:NPA031549

Genes, in cluster order
- caoR1 (QKI29061.1; 241 aa, - strand): DNA response regulator. predicted role: regulatory
- caoR2 (QKI29062.1; 192 aa, + strand): XRE family transcriptional regulator
- cao3 (QKI29063.1; 411 aa, + strand): dTDP-4-dehydrorhamnose reductase. predicted role: biosynthetic, additional; domain order NAD_binding_4
- cao4 (QKI29064.1; 349 aa, + strand): methyltransferase. predicted role: biosynthetic, additional
- cao5 (QKI29065.1; 326 aa, - strand): dTDP-glucose 4,6-dehydratase. predicted role: biosynthetic, additional; domain order NAD_binding_4
- cao6 (QKI29066.1; 355 aa, - strand): glucose-1-phosphate thymidylyltransferase. predicted role: biosynthetic, additional; domains NTP_transf_3
- cao7 (QKI29067.1; 344 aa, + strand): hypothetical protein. predicted role: biosynthetic; domains HopA1
- cao8 (QKI29068.1; 383 aa, + strand): glycosyltransferase family 2. predicted role: biosynthetic, additional; domains Glycos_transf_2
- cao9 (QKI29069.1; 380 aa, + strand): phosphotransferase. predicted role: biosynthetic; domains APH
- caoA (QKI29070.1; 53 aa, + strand): cacaoidin precursor peptide
- cao11 (QKI29071.1; 583 aa, + strand): ABC transporter ATP-binding protein. predicted role: transport
- cao12 (QKI29072.1; 316 aa, + strand): LLM class flavin-dependent oxidoreductase. predicted role: biosynthetic, additional
- caoD (QKI29073.1; 267 aa, + strand): cypemycin decarboxylase. predicted role: biosynthetic, additional; domains Flavoprotein
- cao14 (QKI29074.1; 301 aa, + strand): hypothetical protein
- cao15 (QKI29075.1; 865 aa, + strand): Zn-dependent peptidase. predicted role: biosynthetic, additional; domains Peptidase_M16
- cao16 (QKI29076.1; 359 aa, + strand): glycosyltransferase family 2. predicted role: biosynthetic, additional; domains Glycos_transf_2
- cao17 (QKI29077.1; 48 aa, - strand): hypothetical protein
- cao18 (QKI29078.1; 325 aa, + strand): ABC transporter ATP-binding protein. predicted role: transport
- cao19 (QKI29079.1; 286 aa, + strand): ABC transporter permease. predicted role: transport
- caoR3 (QKI29080.1; 110 aa, + strand): XRE family transcriptional regulator
- cao21 (QKI29081.1; 182 aa, + strand): hypothetical protein
- caoR4 (QKI29082.1; 205 aa, - strand): TetR family trancriptional regulator. predicted role: regulatory
- cao23 (QKI29083.1; 164 aa, + strand): SRPBCC family protein. domain order Polyketide_cyc2
- cao24 (QKI29084.1; 417 aa, + strand): glycosyltransferase family 4. predicted role: biosynthetic, additional; domains Glycos_transf_1
- cao25 (QKI29085.1; 320 aa, + strand): hypothetical protein
- cao26 (QKI29086.1; 33 aa, - strand): hypothetical protein
- caoR5 (QKI29087.1; 1016 aa, - strand): AfsR/SARP family transcriptional regulator. predicted role: regulatory

References: doi:10.1002/anie.202005187